# (R)-2-O-Sulfolactate
KEGG compound C17205

## Properties
- Formula: C3H6O6S
- Exact mass: 169.9885
- Mol weight: 170.14

## Reactions
- (R)-2-O-Sulfolactate + H2O <=> (R)-Lactate + Sulfate (R01448, EC 3.1.6.17)

## Cross-references
- PubChem: 96023614
- ChEBI: 48290
- NIKKAJI: J2.805.976K
